ZNF611: pathway-derived functional interactions
Reactome functional interaction network. Organism: Homo sapiens.

ZNF611 is acted on by [expression control] ELF1.